LDS1 (SGD:S000000016)
GO-CAM causal activity model. Organism: Saccharomyces cerevisiae S288C.

Annotated activities:
- LDS1 acts in ascospore wall assembly [genetic interaction: PMID 23966878]
- LDS1 has no recorded molecular function [no data found: GO_REF:0000015]
Other statements:
- LDS1 (located in ascospore wall (existence overlaps ascospore wall assembly)) [direct assay: PMID 23966878]
- LDS1 (located in lipid droplet) [high throughput direct assay: PMID 24390141]
- LDS1 (located in prospore membrane (existence overlaps meiosis II)) [direct assay: PMID 23966878]